Curated chemical-gene interactions, Comparative Toxicogenomics Database
Organism: organism not stated

Interactions in context:
- [the compound results in increased expression of MC2R mRNA] which affects the susceptibility to POMC protein (PMID 23084589)

Compound: acetyl methyl tetramethyl tetralin (MeSH C033116)
